# Pou2af1 (POU domain, class 2, associating factor 1)

Organism: Mus musculus
Source: TRRUST v2
Content: regulatory links found by sentence-based text mining and checked by hand

Activated targets (8):
- Btk (Bruton agammaglobulinemia tyrosine kinase): PMID 16582106
- Pou2f1 (POU domain, class 2, transcription factor 1): PMID 19104664
- Igk (immunoglobulin kappa chain complex): PMID 12230975
- Spi1 (Spi-1 proto-oncogene): PMID 8663022
- Cxcr5 (C-X-C motif chemokine receptor 5): PMID 9786883
- Pou2f2 (POU domain, class 2, transcription factor 2): PMID 19104664
- Aldh1a7 (aldehyde dehydrogenase family 1, subfamily A7): PMID 12947107
- Cd79b (CD79B antigen): PMID 11907094

Targets, direction not stated (6):
- Id2 (inhibitor of DNA binding 2): PMID 19104664
- Id3 (inhibitor of DNA binding 3): PMID 19104664
- Igh (immunoglobulin heavy chain complex): PMID 21549311
- Lgals1 (lectin, galactose binding, soluble 1): PMID 16565088
- Slc22a1 (solute carrier family 22 (organic cation transporter), member 1): PMID 11238890
- Spib (Spi-B transcription factor (Spi-1/PU.1 related)): PMID 16861304
